10-epi-HSAF, 10-epi-3-deOH-HSAF, 10-epi-maltophilin, 10-epi-xanthobaccin C and 2 more biosynthetic gene cluster from Streptomyces sp. (MIBiG BGC0002365)

Organism: Streptomyces sp. (NCBI taxon 1931)
Biosynthetic class: other; PKS
Locus: MN234160.1, positions 1-17258
Annotation: completeness unknown, quality questionable.

Compounds
10-epi-HSAF: SMILES CCC1C[C@H]2C[C@@H]3[C@H]([C@H](O)C[C@@H]4/C=C/C(O)=C5C(=O)N[C@H](C5=O)[C@@H](O)CCNC(=O)/C=C\C[C@H]43)[C@H]2[C@@H]1C; database ids npatlas:NPA026677
10-epi-3-deOH-HSAF: SMILES CCC1C[C@H]2C[C@@H]3[C@H]([C@H](O)C[C@@H]4/C=C/C(O)=C5C(=O)N[C@@H](CCCNC(=O)/C=C\C[C@H]43)C5=O)[C@H]2[C@@H]1C; database ids npatlas:NPA026678
10-epi-maltophilin: SMILES CCC1C[C@H]2C[C@@H]3[C@H](C(=O)C[C@@H]4/C=C/C(O)=C5C(=O)N[C@H](C5=O)[C@@H](O)CCNC(=O)/C=C\C[C@H]43)[C@H]2[C@@H]1C; database ids npatlas:NPA026679
10-epi-xanthobaccin C: SMILES CCC1C[C@H]2C[C@@H]3[C@H](C(=O)C[C@@H]4/C=C/C(O)=C5C(=O)N[C@@H](CCCNC(=O)/C=C\C[C@H]43)C5=O)[C@H]2[C@@H]1C; database ids npatlas:NPA026680
10-epi-hydroxymaltophilin: SMILES CCC1C[C@H]2C[C@@H]3[C@H](C(=O)C[C@@H]4/C=C/C(O)=C5C(=O)N[C@H](C5=O)[C@@H](O)CCNC(=O)/C=C\C[C@H]43)[C@@]2(O)[C@@H]1C; database ids npatlas:NPA026681
10-epi-FI-2: SMILES CCC1C[C@H]2C[C@@H]3[C@H](C(=O)C[C@@H]4/C=C/C(O)=C5C(=O)N[C@@H](CCCNC(=O)/C=C\C[C@H]43)C5=O)[C@@]2(O)[C@@H]1C; database ids npatlas:NPA026682

Genes, in cluster order
QGU18618.1 (336 aa, + strand): fatty acid hydroxylase
QGU18619.1 (3134 aa, + strand): polyketide synthase/non-ribosomal peptide synthetase. predicted role: biosynthetic; domain order PKS_KS(Hybrid-KS) - PKS_AT - PKS_DH - PKS_KR - PKS_PP - Condensation_LCL - AMP-binding - PCP - Thioesterase
QGU18620.1 (566 aa, + strand): FAD-dependent oxidoreductase. predicted role: biosynthetic, additional
QGU18621.1 (574 aa, + strand): FAD-dependent oxidoreductase. predicted role: biosynthetic, additional
QGU18622.1 (351 aa, + strand): alcohol dehydrogenase. predicted role: biosynthetic, additional; domain order PKS_ER
QGU18623.1 (393 aa, + strand): cytochrome P450. predicted role: biosynthetic, additional; domains p450

References: PMID 31775228, doi:10.3390/md17120663